ccdc65 (ZFIN:ZDB-GENE-030616-358)
Organism: Danio rerio
Type: Gene Ontology causal activity model

Annotated activities:
- drc2 acts causally upstream of or within regulation of cilium movement [mutant phenotype: PMID 24094744]